MNXR159691: Transport by Rfc into Extracellular Space

Reaction: PMF [side 1] + (6R)-5,10-methylene-5,6,7,8-tetrahydrofolate [side 1] + H2O [side 2] = PMF [side 2] + (6R)-5,10-methylene-5,6,7,8-tetrahydrofolate [side 2] + H2O [side 1]
Mass and charge balanced. Transport between compartments.
Compounds:
- PMF (MNXM01; mnx:PMF), H, charge 1, SMILES [H+]
- (6R)-5,10-methylene-5,6,7,8-tetrahydrofolate (MNXM1102150; chebi:15636), C20H21N7O6, charge -2, SMILES NC1=NC2=C(C(=O)N1)N1CN(C3=CC=C(C(=O)N[C@@H](CCC(=O)[O-])C(=O)[O-])C=C3)C[C@H]1CN2
- H2O (WATER; mnx:WATER), H2O, charge 0, SMILES [H]O[H]

The same reaction in each source database:
- BiGG MLTHFte2 (Transport by Rfc into Extracellular Space): 5,10-Methylenetetrahydrofolate [cytosol] + Hydroxide ion HO [extracellular] = Hydroxide ion HO [cytosol] + 5,10-Methylenetetrahydrofolate [extracellular]
- VMH MLTHFte2: hydroxide ion [cytosol] + 5,10-Methylenetetrahydrofolate [extracellular] => 5,10-Methylenetetrahydrofolate [cytosol] + hydroxide ion [extracellular]
